MNXR120598: reaction in the MetaNetX namespace

Reaction: isotrichotriol + H2O = trichotriol
Mass and charge balanced.

The same reaction in each source database:
- MetaCyc RXN-17033: isotrichotriol + H2O => trichotriol
- ModelSEED rxn48482: H2O + isotrichotriol = trichotriol
